Compound: Complement component 3d
KEGG compound C22538
Also called: C3d

[Properties]
Sequence: HLIVTPSGCG EQNMIGMTPT VIAVHYLDET EQWEKFGLEK RQGALELIKK GYTQQLAFRQ PSSAFAAFVK RAPSTWLTAY VVKVFSLAVN LIAIDSQVLC GAVKWLILEK QKPDGVFQED APVIHQEMIG GLRNNNEKDM ALTAFVLISL QEAKDICEEQ VNSLPGSITK AGDFLEANYM NLQRSYTVAI AGYALAQMGR LKGPLLNKFL TTAKDKNRWE DPGKQLYNVE ATSYALLALL QLKDFDFVPP VVRWLNEQRY YGGGYGSTQA TFMVFQALAQ YQKDAPDHQE LNLDVSLQLP SR
Type: Peptide
Organism: Homo sapiens

[Pathways]
Complement and coagulation cascades (map04610)

[Networks]
Complement cascade (nt06513)

[Cross-references]
PubChem: 497619897
